ZNF665 (Homo sapiens): relations recorded in Comparative Toxicogenomics Database
Pathway Commons computed the links between genes from records about chemicals. Many just mean that two genes share a chemical or a treatment in the cited papers.

ZNF665 has its state changed by CXCL8 [PMID 25435355, 28238931]; HSPA1A [PMID 25435355, 31730894].
ZNF665 is affected by Arsenic [PMID 21291286, 25304211]; Vitamin E [PMID 19244175]; arsenite(3-) [PMID 23974009]; benzo[a]pyrene [PMID 22316170, 25435355, 27901495, 32234424]; sodium arsenite [PMID 34032870]; sunitinib [PMID 31533062]; valproic acid [PMID 23179753, 28001369].